MNXR204474: reaction in the MetaNetX namespace

Reaction: (S)-carnitine + crotonobetainyl-CoA = crotonobetaine + (R)-carnitinyl-CoA
Not balanced or not checked.

The same reaction in each source database:
- VMH CRNCBCT: L-Carnitine + crotonobetainyl-CoA => L-Carnitinyl-CoA + crotonobetaine
